MNXR122780: Trans-dodecaprenyltranstransferase

Reaction: 10 diphosphate + all-trans-tridecaprenyl diphosphate = (2E,6E)-farnesyl diphosphate + 10 isopentenyl diphosphate
Mass and charge balanced.
Compounds:
- diphosphate (MNXM11; chebi:33019), HO7P2, charge -3, SMILES [H]OP(=O)([O-])OP(=O)([O-])[O-]
- all-trans-tridecaprenyl diphosphate (MNXM738364; chebi:84603), C65H105O7P2, charge -3, SMILES CC(C)=CCC/C(C)=C/CC/C(C)=C/CC/C(C)=C/CC/C(C)=C/CC/C(C)=C/CC/C(C)=C/CC/C(C)=C/CC/C(C)=C/CC/C(C)=C/CC/C(C)=C/CC/C(C)=C/CC/C(C)=C/COP(=O)([O-])OP(=O)([O-])[O-]
- (2E,6E)-farnesyl diphosphate (MNXM1363833; chebi:175763), C15H25O7P2, charge -3, SMILES CC(C)=CCC/C(C)=C/CC/C(C)=C/COP(=O)([O-])OP(=O)([O-])[O-]
- isopentenyl diphosphate (MNXM83; chebi:128769), C5H9O7P2, charge -3, SMILES C=C(C)CCOP(=O)([O-])OP(=O)([O-])[O-]
EC numbers: 2.5.1; 2.5.1.-

The same reaction in each source database:
- MetaCyc RXN-9364 (Trans-dodecaprenyltranstransferase): (2E,6E)-farnesyl diphosphate + 10 3-methylbut-3-en-1-yl diphosphate => all-trans-tridecaprenyl diphosphate + 10 diphosphate
- ModelSEED rxn25521 (Trans-dodecaprenyltranstransferase; RXN-9364.c): 10 Isopentenyldiphosphate + Farnesyldiphosphate = 10 PPi + 10 H+ + all-trans-tridecaprenyl diphosphate
